Pathway: tetrahydrofolate interconversion
Organism: Borrelia turicatae (strain 91E135)

Class: One-carbon metabolism

Member: Serine hydroxymethyltransferase, gene glyA (BT0601), UniProt A1R032, EC 2.1.2.1
  (6R)-5,10-methylene-5,6,7,8-tetrahydrofolate + glycine + H2O = (6S)-5,6,7,8-tetrahydrofolate + L-serine [RHEA:15481]
  Cofactors: pyridoxal 5'-phosphate
  Location: Cytoplasm
  Evidence for the pathway: by sequence model
